MyD88-induced protein accumulation pathways through SQSTM1 and HDAC6
Regulation of MyD88 Aggregation and the MyD88-dependent Signaling Pathway by Sequestosome 1 and Histone Deacetylase 6. Takeshi Into, et al. J Biol Chem. 2010 Nov 12;285(46):35759-35769. PMC2975200, F9

Schematic of MyD88-induced protein accumulation pathways through SQSTM1 and HDAC6. See “Discussion” for details. Ub, ubiquitin.

Candidate Homo sapiens genes, from OCR of the figure and alias matching: SQSTM1, CYLD, TRAF6, HDAC6, MYD88
